rhto: Fatty acid biosynthesis
Organism: Rhodotorula toruloides
28 reactions and 8 genes.

1. acetyl-Coa carboxylase (r_0108), EC 6.3.4.14, 6.4.1.2
   acetyl-CoA + ATP + bicarbonate -> ADP + H+ + malonyl-CoA + phosphate  (mitochondrion)
   Genes: RHTO_02004
   Note: Included by getModelFromHomology

2. acetyl-CoA carboxylase, reaction (r_0109), EC 6.3.4.14
   acetyl-CoA + ATP + bicarbonate -> ADP + H+ + malonyl-CoA + phosphate  (cytoplasm)
   Genes: RHTO_02161 and RHTO_02004
   Note: Identified from homology to Yarrowia lipolytica

3. fatty-acyl-CoA synthase (n-C16:0CoA) (r_2140), EC 2.3.1.86
   acetyl-CoA + 21 H+ + 7 malonyl-CoA + 14 NADPH -> 7 CO2 + 7 CoA + 7 H2O + 14 NADP(+) + palmitoyl-CoA  (cytoplasm)
   Genes: RHTO_02032 or RHTO_02139
   Note: Included by getModelFromHomology

4. fatty-acyl-CoA synthase (n-C18:0CoA) (r_2141), EC 2.3.1.86
   acetyl-CoA + 24 H+ + 8 malonyl-CoA + 16 NADPH -> 8 CO2 + 8 CoA + 8 H2O + 16 NADP(+) + stearoyl-CoA  (cytoplasm)
   Genes: RHTO_02032 or RHTO_02139
   Note: Included by getModelFromHomology

5. fatty-acid--CoA ligase (decanoate) (r_0399), EC 6.2.1.3
   ATP + CoA + decanoate -> AMP + decanoyl-CoA + diphosphate  (peroxisome)
   Genes: RHTO_04941 or RHTO_04957
   Note: Included by getModelFromHomology

6. fatty-acid--CoA ligase (dodecanoate) (r_0400), EC 6.2.1.3
   ATP + CoA + laurate -> AMP + diphosphate + lauroyl-CoA  (peroxisome)
   Genes: RHTO_04941 or RHTO_04957
   Note: Included by getModelFromHomology

7. fatty-acid--CoA ligase (hexadecanoate) (r_0402), EC 6.2.1.3
   ATP + CoA + palmitate -> AMP + diphosphate + palmitoyl-CoA  (peroxisome)
   Genes: RHTO_04941 or RHTO_04957
   Note: Included by getModelFromHomology

8. fatty-acid--CoA ligase (octanoate) (r_0410), EC 6.2.1.3
   ATP + CoA + octanoate -> AMP + diphosphate + octanoyl-CoA  (peroxisome)
   Genes: RHTO_04941 or RHTO_04957
   Note: Included by getModelFromHomology

9. fatty-acid--CoA ligase (tetradecanoate) (r_0412), EC 6.2.1.3
   ATP + CoA + myristate -> AMP + diphosphate + myristoyl-CoA  (peroxisome)
   Genes: RHTO_04941 or RHTO_04957
   Note: Included by getModelFromHomology

10. fatty-acid--CoA ligase (dodecanoate), ER membrane (r_2194), EC 6.2.1.3
   CoA + ATP + laurate -> lauroyl-CoA + AMP + diphosphate  (endoplasmic reticulum membrane)
   Genes: RHTO_00058 or RHTO_04350
   Note: Included by getModelFromHomology

11. fatty-acid--CoA ligase (tetradecanoate), ER membrane (r_2195), EC 6.2.1.3
   CoA + ATP + myristate -> myristoyl-CoA + AMP + diphosphate  (endoplasmic reticulum membrane)
   Genes: RHTO_00058 or RHTO_04350
   Note: Included by getModelFromHomology

12. fatty-acid--CoA ligase (hexadecanoate), ER membrane (r_2196), EC 6.2.1.3
   CoA + ATP + palmitate -> palmitoyl-CoA + AMP + diphosphate  (endoplasmic reticulum membrane)
   Genes: RHTO_00058 or RHTO_04350
   Note: Included by getModelFromHomology

13. fatty-acid--CoA ligase (hexadecenoate), ER membrane (r_2197), EC 6.2.1.3
   CoA + ATP + palmitoleate -> palmitoleoyl-CoA(4-) + AMP + diphosphate  (endoplasmic reticulum membrane)
   Genes: RHTO_00058 or RHTO_04350
   Note: Included by getModelFromHomology

14. fatty-acid--CoA ligase (octadecanoate), ER membrane (r_2198), EC 6.2.1.3
   CoA + ATP + stearate -> stearoyl-CoA + AMP + diphosphate  (endoplasmic reticulum membrane)
   Genes: RHTO_00058 or RHTO_04350
   Note: Included by getModelFromHomology

15. fatty-acid--CoA ligase (octadecenoate), ER membrane (r_2199), EC 6.2.1.3
   CoA + ATP + oleate -> oleoyl-CoA + AMP + diphosphate  (endoplasmic reticulum membrane)
   Genes: RHTO_00058 or RHTO_04350
   Note: Included by getModelFromHomology

16. fatty-acid--CoA ligase (dodecanoate), lipid particle (r_2200), EC 6.2.1.3
   CoA + ATP + laurate -> diphosphate + AMP + lauroyl-CoA  (lipid particle)
   Genes: RHTO_00058 or RHTO_04350
   Note: Included by getModelFromHomology

17. fatty-acid--CoA ligase (tetradecanoate), lipid particle (r_2201), EC 6.2.1.3
   CoA + ATP + myristate -> diphosphate + AMP + myristoyl-CoA  (lipid particle)
   Genes: RHTO_00058 or RHTO_04350
   Note: Included by getModelFromHomology

18. fatty-acid--CoA ligase (hexadecanoate), lipid particle (r_2202), EC 6.2.1.3
   CoA + ATP + palmitate -> diphosphate + AMP + palmitoyl-CoA  (lipid particle)
   Genes: RHTO_00058 or RHTO_04350
   Note: Included by getModelFromHomology

19. fatty-acid--CoA ligase (hexadecenoate), lipid particle (r_2203), EC 6.2.1.3
   CoA + ATP + palmitoleate -> diphosphate + AMP + palmitoleoyl-CoA(4-)  (lipid particle)
   Genes: RHTO_00058 or RHTO_04350
   Note: Included by getModelFromHomology

20. fatty-acid--CoA ligase (octadecanoate), lipid particle (r_2204), EC 6.2.1.3
   CoA + ATP + stearate -> diphosphate + AMP + stearoyl-CoA  (lipid particle)
   Genes: RHTO_00058 or RHTO_04350
   Note: Included by getModelFromHomology

21. fatty-acid--CoA ligase (octadecenoate), lipid particle (r_2205), EC 6.2.1.3
   CoA + ATP + oleate -> diphosphate + AMP + oleoyl-CoA  (lipid particle)
   Genes: RHTO_00058 or RHTO_04350
   Note: Included by getModelFromHomology

22. fatty-acid--CoA ligase (hexadecenoate), peroxisome (r_2206), EC 6.2.1.3
   ATP + CoA + palmitoleate -> AMP + diphosphate + palmitoleoyl-CoA(4-)  (peroxisome)
   Genes: RHTO_04941 or RHTO_04957
   Note: Included by getModelFromHomology

23. fatty-acid--CoA ligase (octadecanoate), peroxisome (r_2207), EC 6.2.1.3
   ATP + CoA + stearate -> AMP + diphosphate + stearoyl-CoA  (peroxisome)
   Genes: RHTO_04941 or RHTO_04957
   Note: Included by getModelFromHomology

24. fatty-acid--CoA ligase (octadecenoate), peroxisome (r_2208), EC 6.2.1.3
   ATP + CoA + oleate -> AMP + diphosphate + oleoyl-CoA  (peroxisome)
   Genes: RHTO_04941 or RHTO_04957
   Note: Included by getModelFromHomology

25. fatty-acid--CoA ligase (arachidate), cell envelope (r_2209), EC 6.2.1.3
   ATP + CoA + arachidate -> AMP + diphosphate + icosanoyl-CoA  (cell envelope)
   Genes: RHTO_00058 or RHTO_04350
   Note: Included by getModelFromHomology

26. fatty-acid--CoA ligase (behenate), cell envelope (r_2210), EC 6.2.1.3
   ATP + CoA + behenate -> AMP + diphosphate + docosanoyl-CoA  (cell envelope)
   Genes: RHTO_00058 or RHTO_04350
   Note: Included by getModelFromHomology

27. fatty-acid--CoA ligase (lignoceric acid), cell envelope (r_2211), EC 6.2.1.3
   ATP + CoA + lignoceric acid -> AMP + diphosphate + tetracosanoyl-CoA  (cell envelope)
   Genes: RHTO_00058 or RHTO_04350
   Note: Included by getModelFromHomology

28. fatty-acid--CoA ligase (cerotic acid), cell envelope (r_2212), EC 6.2.1.3
   ATP + CoA + cerotic acid -> AMP + diphosphate + hexacosanoyl-CoA  (cell envelope)
   Genes: RHTO_00058 or RHTO_04350
   Note: Included by getModelFromHomology